MCHR2 (melanin-concentrating hormone receptor 2)
Signalling relations curated in SPIKE. Organism: Homo sapiens.

- Member of: Rhodopsin-gamma (family)